Provitamin D3 (cpd00857) in ModelSEED biochemistry

formula C27H44O, charge 0, mass 384.0; SMILES CC(C)CCC[C@@H](C)[C@H]1CC[C@H]2C3=CC=C4C[C@@H](O)CC[C@]4(C)[C@H]3CC[C@]12C; InChIKey UCTLRSWJYQTBFZ-DDPQNLDTSA-N

Synonyms: (3beta)-cholesta-5,7-dien-3-ol; 5,7-cholestadien-3-beta-ol; 5,7-cholestadien-3beta-ol; 7-Dehydrocholesterol; 7-dehydro-cholesterol; 7-dehydrocholesterol; Cholesta-5,7-dien-3beta-ol; cholesta-5,7-dien-3 beta-ol

KEGG C01164; MetaCyc CPD-4187; ChEBI 17759; BiGG 7dhchsterol, lum3

Formed in:
- NAD + Cholesterol <=> NADH + H+ + Provitamin D3 (rxn01058, EC 1.3.1.21)
- NADP + Cholesterol <=> NADPH + H+ + Provitamin D3 (rxn01062, EC 1.3.1.21)
- NADH + O2 + H+ + Lathosterol => 2 H2O + NAD + Provitamin D3 (rxn02371, EC 1.14.21.6)
- Vitamin D3 => Provitamin D3 (rxn02372)
- NADPH + O2 + H+ + Lathosterol => 2 H2O + NADP + Provitamin D3 (rxn04993, EC 1.14.21.6)
- Cholesterol => 2 H+ + Provitamin D3 (rxn11517)
- NADPH + H+ + 7-Dehydrodesmosterol => NADP + Provitamin D3 (rxn11682, EC 1.3.1.72)
- O2 + H+ + Lathosterol + NADH-P-OR-NOP <=> 2 H2O + Provitamin D3 + NAD-P-OR-NOP (rxn17125, EC 1.14.21.6)
- O2 + Lathosterol => H2O2 + Provitamin D3 (rxn27971, EC 1.14.21.6)
- O2 + Lathosterol + NAD(P)H <=> H2O + Provitamin D3 + NAD(P) (rxn28881, EC 1.14.21.6)
- NADH + O2 + Zymostenol <=> NAD + Provitamin D3 (rxn31047)
- NADPH + O2 + Zymostenol <=> NADP + Provitamin D3 (rxn31048)
- Provitamin D3 [inside] <=> Provitamin D3 [outside] (rxn32922)
- O2 + 2 H+ + Lathosterol + 2 FERROCYTOCHROME-B5 <=> 2 H2O + Provitamin D3 + 2 FERRICYTOCHROME-B5 (rxn45763)
- O2 + H+ + Cholesterol + NADH-P-OR-NOP <=> 2 H2O + Provitamin D3 + NAD-P-OR-NOP (rxn46082, EC 1.14.19.21)
- NADPH + O2 + H+ + Cholesterol => 2 H2O + NADP + Provitamin D3 (rxn52006)
- O2 + 2 H+ + Lathosterol + 2 Fe(II)-[cytochrome b5] <=> 2 H2O + Provitamin D3 + 2 Fe(III)-[cytochrome b5] (rxn52308)
- NADH + O2 + H+ + Cholesterol => 2 H2O + NAD + Provitamin D3 (rxn53189)
Consumed in:
- NADPH + Provitamin D3 => NADP + 3 H+ + 7-Dehydrodesmosterol (rxn07338, EC 1.3.1.72)
- Provitamin D3 => Diketol (rxn11518)
- Provitamin D3 + hn <=> Vitamin D3 (rxn11981)
- NADPH + O2 + H+ + Provitamin D3 => H2O + NADP + 3beta-hydroxycholest-5-en-7-one (rxn23478, EC 1.14.13.-)
- Provitamin D3 + UV <=> Previtamin D(3) (rxn25868)
- Provitamin D3 + photon (281 to 306 nm, UVB) <=> Vitamin D3 (rxn34616)
- Provitamin D3 => 14alpha-hydroxy-cholesta-4,7-diene-3,6-dione (rxn44233)
- O2 + Provitamin D3 + Reduced flavin <=> H2O + H+ + Flavin + 3beta-hydroxycholest-5-en-7-one (rxn45127, EC 1.14.14.23)
- Provitamin D3 + Sulfur-Acceptors <=> Vitamin D3 (rxn50502)
- O2 + Provitamin D3 + reduced [NADPH--hemoprotein reductase] <=> H2O + H+ + cholesta-5,7-dien-3beta,25-diol + oxidized [NADPH--hemoprotein reductase] (rxn53455)
- O2 + Provitamin D3 + reduced [NADPH--hemoprotein reductase] <=> H2O + H+ + cholesta-5,7-dien-3beta,24S-diol + oxidized [NADPH--hemoprotein reductase] (rxn53456)
- O2 + Provitamin D3 + reduced [NADPH--hemoprotein reductase] <=> H2O + H+ + 3beta-hydroxycholest-5-en-7-one + oxidized [NADPH--hemoprotein reductase] (rxn53457)
- Provitamin D3 + Sulfur-Acceptors <=> Previtamin D(3) (rxn55990)
- H2O + Provitamin D3 + Sulfur-Acceptors <=> 2 H+ + Donor-H2 + cholesta-5,7-dien-3beta,25-diol (rxn56108)